Dnmt3a: innate immunity interactions
Curated in InnateDB. Organism: Mus musculus.

Tet2 interacts with Dnmt3a (physical association). coimmunoprecipitation, dendritic cell, bone marrow, PMID 26287468